Pathway: phosphatidylinositol phosphate biosynthesis
Organism: Homo sapiens (Human)

Class: Phospholipid metabolism

Member: Phosphatidylinositol 4,5-bisphosphate 3-kinase catalytic subunit alpha isoform, gene PIK3CA, UniProt P42336, EC 2.7.1.137, 2.7.1.153, 2.7.11.1
  a 1,2-diacyl-sn-glycero-3-phospho-(1D-myo-inositol-4,5-bisphosphate) + ATP => a 1,2-diacyl-sn-glycero-3-phospho-(1D-myo-inositol-3,4,5-trisphosphate) + ADP + H(+) [RHEA:21292] PMID:15135396, PMID:28676499
  a 1,2-diacyl-sn-glycero-3-phospho-(1D-myo-inositol) + ATP => a 1,2-diacyl-sn-glycero-3-phospho-(1D-myo-inositol-3-phosphate) + ADP + H(+) [RHEA:12709] PMID:23936502
  L-seryl-[protein] + ATP => O-phospho-L-seryl-[protein] + ADP + H(+) [RHEA:17989] PMID:23936502, PMID:28676499
  1,2-dioctanoyl-sn-glycero-3-phospho-(1D-myo-inositol-4,5-bisphosphate) + ATP => 1,2-dioctanoyl-sn-glycero-3-phospho-(1D-myo-inositol-3,4,5-trisphosphate) + ADP + H(+) [RHEA:55632] PMID:28676499
  1-octadecanoyl-2-(5Z,8Z,11Z,14Z)-eicosatetraenoyl-sn-glycero-3-phospho-1D-myo-inositol 4,5-bisphosphate + ATP => 1-octadecanoyl-2-(5Z,8Z,11Z,14Z-eicosatetraenoyl)-sn-glycero-3-phospho-(1D-myo-inositol 3,4,5-triphosphate) + ADP + H(+) [RHEA:43396] PMID:15135396
  Evidence for the pathway: curator inference (PMID:15135396, PMID:28676499)
Member: Phosphatidylinositol 4,5-bisphosphate 3-kinase catalytic subunit beta isoform, gene PIK3CB, UniProt P42338, EC 2.7.1.153, 2.7.11.1
  a 1,2-diacyl-sn-glycero-3-phospho-(1D-myo-inositol-4,5-bisphosphate) + ATP => a 1,2-diacyl-sn-glycero-3-phospho-(1D-myo-inositol-3,4,5-trisphosphate) + ADP + H(+) [RHEA:21292] PMID:12502714, PMID:15135396
  1-octadecanoyl-2-(5Z,8Z,11Z,14Z)-eicosatetraenoyl-sn-glycero-3-phospho-1D-myo-inositol 4,5-bisphosphate + ATP => 1-octadecanoyl-2-(5Z,8Z,11Z,14Z-eicosatetraenoyl)-sn-glycero-3-phospho-(1D-myo-inositol 3,4,5-triphosphate) + ADP + H(+) [RHEA:43396] PMID:15135396
  L-seryl-[protein] + ATP => O-phospho-L-seryl-[protein] + ADP + H(+) [RHEA:17989] PMID:12502714
  Location: Cytoplasm. Nucleus
  Function: Phosphoinositide-3-kinase (PI3K) phosphorylates phosphatidylinositol derivatives at position 3 of the inositol ring to produce 3-phosphoinositides (PubMed:15135396). Uses ATP and PtdIns(4,5)P2 (phosphatidylinositol 4,5-bisphosphate) to generate phosphatidylinositol 3,4,5-trisphosphate (PIP3) (PubMed:15135396). PIP3 plays a key role by recruiting PH domain-containing proteins to the membrane, including AKT1 and PDPK1, activating signaling cascades involved in cell growth, survival, proliferation, motility and morphology. Involved in the activation of AKT1 upon stimulation by G protein-coupled receptor (GPCR) ligands such as CXCL12, sphingosine 1-phosphate, and lysophosphatidic acid. May also act downstream receptor tyrosine kinases. Required in different signaling pathways for stable platelet adhesion and aggregation. Plays a role in platelet activation signaling triggered by GPCRs, alpha-IIb/beta-3 integrins (ITGA2B/ ITGB3) and ITAM (immunoreceptor tyrosine-based activation motif)-bearing receptors such as GP6. Regulates the strength of adhesion of ITGA2B/ ITGB3 activated receptors necessary for the cellular transmission of contractile forces. Required for platelet aggregation induced by F2 (thrombin) and thromboxane A2 (TXA2). Has a role in cell survival. May have a role in cell migration. Involved in the early stage of autophagosome formation. Modulates the intracellular level of PtdIns3P (phosphatidylinositol 3-phosphate) and activates PIK3C3 kinase activity. May act as a scaffold, independently of its lipid kinase activity to positively regulate autophagy. May have a role in insulin signaling as scaffolding protein in which the lipid kinase activity is not required. May have a kinase-independent function in regulating cell proliferation and in clathrin-mediated endocytosis. Mediator of oncogenic signal in cell lines lacking PTEN. The lipid kinase activity is necessary for its role in oncogenic transformation. Required for the growth of ERBB2 and RAS driven tumors. Also has a protein kinase activity showing autophosphorylation (PubMed:12502714).
  Evidence for the pathway: curator inference (PMID:15135396)
Member: Phosphatidylinositol 4,5-bisphosphate 3-kinase catalytic subunit delta isoform, gene PIK3CD, UniProt O00329, EC 2.7.1.137, 2.7.1.153
  a 1,2-diacyl-sn-glycero-3-phospho-(1D-myo-inositol-4,5-bisphosphate) + ATP => a 1,2-diacyl-sn-glycero-3-phospho-(1D-myo-inositol-3,4,5-trisphosphate) + ADP + H(+) [RHEA:21292] PMID:15135396
  a 1,2-diacyl-sn-glycero-3-phospho-(1D-myo-inositol) + ATP => a 1,2-diacyl-sn-glycero-3-phospho-(1D-myo-inositol-3-phosphate) + ADP + H(+) [RHEA:12709] PMID:9235916
  1-octadecanoyl-2-(5Z,8Z,11Z,14Z)-eicosatetraenoyl-sn-glycero-3-phospho-1D-myo-inositol 4,5-bisphosphate + ATP => 1-octadecanoyl-2-(5Z,8Z,11Z,14Z-eicosatetraenoyl)-sn-glycero-3-phospho-(1D-myo-inositol 3,4,5-triphosphate) + ADP + H(+) [RHEA:43396] PMID:15135396
  Regulation: Activated by growth factors and cytokine receptors through a tyrosine-kinase-dependent mechanism. Activated by RAS. IC87114 inhibits lipid kinase activity and is selective in cells at doses up to 5-10 uM. IC87114 blocks T-cell receptor signaling in naive and memory T-cells and reduces cytokine production by memory T-cells.
  Location: Cytoplasm
  Evidence for the pathway: curator inference (PMID:15135396, PMID:9113989)
Member: Phosphatidylinositol 4,5-bisphosphate 3-kinase catalytic subunit gamma isoform, gene PIK3CG, UniProt P48736, EC 2.7.1.137, 2.7.1.153, 2.7.1.154, 2.7.11.1
  a 1,2-diacyl-sn-glycero-3-phospho-(1D-myo-inositol) + ATP => a 1,2-diacyl-sn-glycero-3-phospho-(1D-myo-inositol-3-phosphate) + ADP + H(+) [RHEA:12709] PMID:11277933, PMID:16123124
  a 1,2-diacyl-sn-glycero-3-phospho-(1D-myo-inositol-4,5-bisphosphate) + ATP => a 1,2-diacyl-sn-glycero-3-phospho-(1D-myo-inositol-3,4,5-trisphosphate) + ADP + H(+) [RHEA:21292] PMID:15135396, PMID:16123124, PMID:31554793
  a 1,2-diacyl-sn-glycero-3-phospho-(1D-myo-inositol 4-phosphate) + ATP => a 1,2-diacyl-sn-glycero-3-phospho-(1D-myo-inositol-3,4-bisphosphate) + ADP + H(+) [RHEA:18373] PMID:16123124
  L-seryl-[protein] + ATP => O-phospho-L-seryl-[protein] + ADP + H(+) [RHEA:17989] PMID:12502714, PMID:16094730
  Regulation: Activated by both the alpha and the beta-gamma G proteins following stimulation of G protein-coupled receptors (GPCRs). Activation by GPCRs is assisted by the regulatory subunits (PIK3R5 or PIK3R6) leading to the translocation from the cytosol to the plasma membrane and to kinase activation. Inhibited by AS-604850 and AS-605240.
  Location: Cytoplasm. Cell membrane
  Function: Phosphoinositide-3-kinase (PI3K) that phosphorylates PtdIns(4,5)P2 (Phosphatidylinositol 4,5-bisphosphate) to generate phosphatidylinositol 3,4,5-trisphosphate (PIP3). PIP3 plays a key role by recruiting PH domain-containing proteins to the membrane, including AKT1 and PDPK1, activating signaling cascades involved in cell growth, survival, proliferation, motility and morphology. Links G protein coupled receptor activation to PIP3 production. Involved in immune, inflammatory and allergic responses. Modulates leukocyte chemotaxis to inflammatory sites and in response to chemoattractant agents. May control leukocyte polarization and migration by regulating the spatial accumulation of PIP3 and by regulating the organization of F-actin formation and integrin-based adhesion at the leading edge. Controls motility of dendritic cells. Together with PIK3CD is involved in natural killer (NK) cell development and migration towards the sites of inflammation. Participates in T-lymphocyte migration. Regulates T-lymphocyte proliferation, activation, and cytokine production. Together with PIK3CD participates in T-lymphocyte development. Required for B-lymphocyte development and signaling. Together with PIK3CD participates in neutrophil respiratory burst. Together with PIK3CD is involved in neutrophil chemotaxis and extravasation. Together with PIK3CB promotes platelet aggregation and thrombosis. Regulates alpha-IIb/beta-3 integrins (ITGA2B/ ITGB3) adhesive function in platelets downstream of P2Y12 through a lipid kinase activity-independent mechanism. May have also a lipid kinase activity-dependent function in platelet aggregation. Involved in endothelial progenitor cell migration. Negative regulator of cardiac contractility. Modulates cardiac contractility by anchoring protein kinase A (PKA) and PDE3B activation, reducing cAMP levels. Regulates cardiac contractility also by promoting beta-adrenergic receptor internalization by binding to GRK2 and by non-muscle tropomyosin phosphorylation. Also has serine/threonine protein kinase activity: both lipid and protein kinase activities are required for beta-adrenergic receptor endocytosis. May also have a scaffolding role in modulating cardiac contractility. Contributes to cardiac hypertrophy under pathological stress. Through simultaneous binding of PDE3B to RAPGEF3 and PIK3R6 is assembled in a signaling complex in which the PI3K gamma complex is activated by RAPGEF3 and which is involved in angiogenesis. In neutrophils, participates in a phospholipase C-activating N-formyl peptide-activated GPCR (G protein-coupled receptor) signaling pathway downstream of RASGRP4-mediated Ras-activation, to promote neutrophil functional responses (By similarity).
  Evidence for the pathway: curator inference (PMID:11277933, PMID:15135396, PMID:16123124)
